AR C155858
Homo sapiens, Comparative Toxicogenomics Database, MeSH C546977

AR C155858 results in decreased activity of protein:
- SLC16A1, SLC16A7 (PMID 26384349)

Interactions in context:
- AR C155858 binds to and results in increased stability of and results in decreased activity of SLC16A1 protein (PMID 29851333)

Effects on cell and tissue processes:
- [AR C155858 results in decreased plasma membrane lactate transport] which results in increased cell death, in Cell Line, Tumor (PMID 26384349)
- AR C155858 results in decreased cellular ketone body metabolic process, in Breast, MCF-7 Cells, Mitochondria (PMID 25415228)
- [AR C155858 co-treated with Glucose] affects intracellular pH reduction, in Cell Line, Tumor (PMID 29253765)
- [AR C155858 results in decreased plasma membrane lactate transport] which results in increased intracellular pH reduction, in Cell Line, Tumor (PMID 26384349)
- AR C155858 inhibits the reaction [PF-06840003 inhibits the reaction [APP protein mutant form results in decreased long-term synaptic potentiation]], in Hippocampus (PMID 39172838)
- AR C155858 inhibits the reaction [PF-06840003 inhibits the reaction [MAPT protein mutant form results in decreased long-term synaptic potentiation]], in CA1 Region, Hippocampal (PMID 39172838)
- [AR C155858 co-treated with cariporide] results in increased negative regulation of cell population proliferation, in Cell Line, Tumor (PMID 29253765)
- AR C155858 results in increased negative regulation of cell population proliferation, in Breast, MCF-7 Cells (PMID 25415228, 27266704)
- S 0859 compound promotes the reaction [AR C155858 results in increased negative regulation of cell population proliferation], in Breast, MCF-7 Cells (PMID 27266704)
- [AR C155858 results in decreased activity of SLC16A1 protein] which results in decreased plasma membrane acetate transport, in Hep G2 Cells (PMID 28390113)
- AR C155858 results in decreased plasma membrane lactate transport, in Pancreas, Cell Line, Tumor (PMID 26765963)
- AR C155858 results in decreased plasma membrane lactate transport, in Stomach, Cell Line, Tumor (PMID 27224918)
- AR C155858 results in decreased plasma membrane lactate transport, in Cell Line, Tumor (PMID 26384349)
- AR C155858 results in decreased plasma membrane lactate transport, in Breast, MCF-7 Cells, Mitochondria (PMID 25415228)
- AR C155858 inhibits the reaction [Glucose results in increased positive regulation of cell population proliferation], in Cell Line, Tumor (PMID 29253765)
